Organism: Streptococcus pyogenes serotype M1

Sub-pathway: L-seryl-tRNA(Sec) from L-serine and tRNA(Sec)
Step 1 of 1: Serine--tRNA ligase, gene serS (SPy_1742), UniProt Q99YE2, EC 6.1.1.11
  tRNA(Ser) + L-serine + ATP = L-seryl-tRNA(Ser) + AMP + diphosphate + H(+) [RHEA:12292]
  tRNA(Sec) + L-serine + ATP = L-seryl-tRNA(Sec) + AMP + diphosphate + H(+) [RHEA:42580]
  Location: Cytoplasm
  Evidence for the pathway: by sequence model

Pathway: selenocysteinyl-tRNA(Sec) biosynthesis (aminoacyl-trna biosynthesis) in Streptococcus pyogenes serotype M1.
